A lipid-related gene of Homo sapiens (LIPID MAPS Proteome Database).

EC Number: 2.3.1.199
Summary: This gene encodes a membrane-bound protein which is a member of the ELO family, proteins which participate in the biosynthesis of fatty acids. Consistent with the expression of the encoded protein in photoreceptor cells of the retina, mutations and small deletions in this gene are associated with Stargardt-like macular dystrophy (STGD3) and autosomal dominant Stargardt-like macular dystrophy (ADMD), also referred to as autosomal dominant atrophic macular degeneration. [provided by RefSeq, Jul 2008]
Catalytic Activity: A very-long-chain acyl-CoA + malonyl-CoA = CoA + a very-long-chain 3-oxoacyl-CoA + CO(2).
Disease: Ichthyosis, spastic quadriplegia, and mental retardation (ISQMR) [MIM
Disease: Stargardt disease 3 (STGD3) [MIM
Function: Condensing enzyme that elongates saturated and monounsaturated very long chain fatty acids (VLCFAs). Elongates C24:0 and C26:0 acyl-CoAs. Seems to represent a photoreceptor- specific component of the fatty acid elongation system residing on the endoplasmic reticulum. May be implicated in docosahexaenoic acid (DHA) biosynthesis, which requires dietary consumption of the essential alpha-linolenic acid and a subsequent series of three elongation steps. May play a critical role in early brain and skin development.
Similarity: Belongs to the ELO family.
Subcellular Location: Endoplasmic reticulum membrane ; Multi- pass membrane protein {ECO
Subunit: Oligomer.
Tissue Specificity: Expressed in the retina and at much lower level in the brain. Ubiquitous, highest expression in thymus, followed by testis, small intestine, ovary, and prostate. Little or no expression in heart, lung, liver, or leukocates.
KEGG pathways: Fatty acid elongation
Reactome pathways: Fatty Acyl-CoA Biosynthesis; Synthesis of very long-chain fatty acyl-CoAs
GO function: G-protein coupled photoreceptor activity (NAS); transferase activity (IEA)
GO process: cellular lipid metabolic process (TAS); detection of visible light (NAS); fatty acid biosynthetic process (NAS); fatty acid elongation, saturated fatty acid (IDA); long-chain fatty-acyl-CoA biosynthetic process (TAS); small molecule metabolic process (TAS); triglyceride biosynthetic process (TAS); very long-chain fatty acid biosynthetic process (IDA)
GO component: endoplasmic reticulum (IDA); integral component of endoplasmic reticulum membrane (IDA)
Domains: ELO family

The entry described above is ELOVL4, ELOVL fatty acid elongase 4 (Homo sapiens).